1,2-di-(9Z-octadecenoyl)-sn-glycerol + H2O = 1-(9Z-octadecenoyl)-sn-glycerol + (9Z)-octadecenoate + H(+)
Rhea reaction RHEA:41219

Left side:
- 1,2-di-(9Z-octadecenoyl)-sn-glycerol [1,2-dioleoyl-sn-glycerol]: CHEBI:52333; formula C39H72O5, charge 0; SMILES CCCCCCCC/C=C\CCCCCCCC(=O)OC[C@H](CO)OC(=O)CCCCCCC/C=C\CCCCCCCC
- H2O [water]: CHEBI:15377; formula H2O, charge 0; SMILES O
Right side:
- 1-(9Z-octadecenoyl)-sn-glycerol [1-oleoyl-sn-glycerol]: CHEBI:75757; formula C21H40O4, charge 0; SMILES CCCCCCCC/C=C\CCCCCCCC(=O)OC[C@@H](O)CO
- (9Z)-octadecenoate [oleate]: CHEBI:30823; formula C18H33O2, charge -1; SMILES CCCCCCCC/C=C\CCCCCCCC(=O)[O-]
- H(+) [hydron]: CHEBI:15378; formula H, charge 1; SMILES [H+]
Reaction SMILES (left to right): CCCCCCCC/C=C\CCCCCCCC(=O)OC[C@H](CO)OC(=O)CCCCCCC/C=C\CCCCCCCC.[H]O[H]>>CCCCCCCC/C=C\CCCCCCCC(=O)OC[C@@H](O)CO.CCCCCCCC/C=C\CCCCCCCC(=O)[O-].[H+]
Status: approved, chemically balanced.
Gene Ontology function: GO:0120516 diacylglycerol lipase activity
Specific form of: a 1,2-diacyl-sn-glycerol + H2O = a 1-acyl-sn-glycerol + a fatty acid + H(+) (RHEA:35663); 1,2-di-(9Z-octadecenoyl)-sn-glycerol + H2O = (9Z-octadecenoyl)-glycerol + (9Z)-octadecenoate + H(+) (RHEA:39935)

Enzymes curated in Swiss-Prot (5 proteins, 5 organisms):
- Rattus norvegicus (Rat): Plb1, Phospholipase B1, membrane-associated (O54728; physiological direction left-to-right; experimental; PMID:9442064)
- Cavia porcellus (Guinea pig): PLB1, Phospholipase B1, membrane-associated (O70320; physiological direction left-to-right; by similarity)
- Homo sapiens (Human): PLB1, Phospholipase B1, membrane-associated (Q6P1J6; physiological direction left-to-right; by similarity)
- Monodelphis domestica (Gray short-tailed opossum): PLB1, Phospholipase B1, membrane-associated (Q06HQ7; physiological direction left-to-right; by similarity)
- Mus musculus (Mouse): Plb1, Phospholipase B1, membrane-associated (Q3TTY0; physiological direction left-to-right; by similarity)

Literature: PMID:9442064
